Organism: Homo sapiens

Regulation collected from pathway and interaction resources:
- DAPK1 (Death-associated protein kinase 1) activates [this gene product] [PhosphoSite, SIGNOR, SPIKE, Wang, iPTMnet; PMID 23157718, 33389411, 17895359]
- RIPK3 (Receptor-interacting serine/threonine-protein kinase 3) acts on [this gene product] [PhosphoPoint, SPIKE; PMID 14743216, 17145710]
- PIK3CA (Phosphatidylinositol 4,5-bisphosphate 3-kinase catalytic subunit alpha isoform) activates [this gene product] [PhosphoSite, SIGNOR, iPTMnet, phosphoELM; PMID 16094730]
- Signalling regulators without a cited paper, each inhibits [this gene product]: FGF2 [Wang]
- AR (Androgen receptor) regulates transcription of [this gene product] [HTRIdb; PMID 20610535]
- FOXP3 (Forkhead box protein P3) regulates transcription of [this gene product] [HTRIdb; PMID 20554955]
- SMAD4 (SMAD family member 4) induces transcription of [this gene product] [ExTRI, NTNU.Curated, ReMap, DoRothEA confidence D; PMID 19177011]
- hsa-miR-21 targets the mRNA of [this gene product] [miR2Disease, miRDeathDB, miRTarBase, miRecords, ncRDeathDB; PMID 17363372, 19509158, 18270520, 19253296, 21817107, 23558936]
- hsa-miR-21* targets the mRNA of [this gene product] [miRDeathDB, ncRDeathDB; PMID 17363372, 19509158, 23558936]
- hsa-miR-10b-5p targets the mRNA of [this gene product] [miRTarBase; PMID 22766763]
- Phosphorylation at Ser61 by PIK3CA [KEA, PhosphoSite, SIGNOR, phosphoELM; PMID 16094730]
- Phosphorylation at Ser283 by DAPK1 [PhosphoSite, SIGNOR; PMID 17895359]
- Binding partners, no direction known: ACTB [HPRD, SPIKE; PMID 9108196, 16189514]; CAGE1 [HINT, IntAct; PMID 25910212]; CFAP184 [HINT, HuRI; PMID 33961781]; FAM9C [HINT, HuRI; PMID 33961781]; JUN [HINT, HPRD; PMID 1631061, 25609649]; KXD1 [HINT, HPRD, HuRI, IntAct; PMID 25910212, 33961781, 16189514, 25416956, 32296183]; MAD1L1 [HINT, HuRI, IntAct; PMID 25910212, 26871637, 33961781, 25416956, 32296183]; SYCE1 [HINT, IntAct; PMID 25910212, 33961781, 25416956]; TNNC1 [HINT, KEGG; PMID 31919429, 32521240]; TNNI3 [HINT, KEGG; PMID 31919429, 32521240]; TNNT1 [BioGRID, HINT, HPRD, IntAct; PMID 6822572, 25910212, 3611073, 8987992, 21516116, 25416956]; TNNT2 [HINT, HPRD, KEGG; PMID 31919429, 32521240, 6746613]; TPM2 [HINT, HPRD; PMID 33961781, 3857586, 7568216]

Intercellular roles and location: intracellular

Target: TPM1
Identifier: P09493
Protein name: Tropomyosin alpha-1 chain